ig like
Organism: Homo sapiens
Source: Almen2009, functional category of intercellular communication
Parent category: receptor

Members (111):
1. BOC, CD101, CD1A, CD1C, CD1E, CD200R1L, CD226, CD300A, CD300C, CD300LD, CD300LF, CD300LG, CDON, CNTFR, CRLF1, CSF2RB, CSF3R, CXADR, DCC, EPOR, FCER2, FCGR1A, FCGR2A, FCGR2C, FCGRT, FCMR, FCRL1, FCRL2, FCRL3, FCRL6, GHR, GPA33, IFNAR1, IFNAR2, IFNGR1, IFNLR1, IGDCC3, IGDCC4, IGSF1, IGSF5, IGSF6, IGSF8, IL10RA, IL11RA, IL12RB2, IL13RA1, IL13RA2, IL15RA, IL18R1, IL18RAP
2. IL1R1, IL1R2, IL1RAP, IL1RAPL1, IL1RAPL2, IL1RL1, IL20RA, IL20RB, IL22RA1, IL23R, IL2RA, IL2RG, IL31RA, IL3RA, IL4R, IL5RA, IL6R, IL6ST, IL7R, IL9R, KIR2DL1, KIR2DL5B, KIR2DS1, KIR2DS3, KIR2DS4, KIR2DS5, KIR3DL3, LEPR, LIFR, LILRA2, LILRA3, LILRA4, LILRA5, LILRB5, MPL, NCR1, NCR2, NCR3, NECTIN1, NECTIN2, NECTIN4, NEO1, OSMR, PIGR, PRLR, PRTG, PVR, ROBO1, ROBO2, ROBO3
3. ROBO4, SIGIRR, TRBV7-9, TREM1, TREML1, TREML4, UNC5A, UNC5B, UNC5C, UNC5CL, UNC5D